Acetyl-CoA biosynthesis in Streptococcus pneumoniae serotype 4 (strain ATCC BAA-334 / TIGR4)

Class: Metabolic intermediate biosynthesis

Sub-pathway: acetyl-CoA from acetate
Step 1 of 2: Acetate kinase, gene ackA (SP_2044), UniProt P63413, EC 2.7.2.1
  acetate + ATP = acetyl phosphate + ADP [RHEA:11352]
  Cofactors: Mg(2+), Mn(2+)
  Location: Cytoplasm
  Function: Catalyzes the formation of acetyl phosphate from acetate and ATP. Can also catalyze the reverse reaction.
  Evidence for the pathway: by sequence model
